Regulation of oxygen metabolic process enabled by klf9 Drer
Organism: Danio rerio
Type: Gene Ontology causal activity model
Gene products: klf9

Activities:
1. activity of klf9 [mutant phenotype: PMID 34692682]
   is causally upstream of or within regulation of oxygen metabolic process [mutant phenotype: PMID 34692682]